Causal activity model. Organism: Danio rerio.

1. activity of ldlra [PMID 42168212]
   is causally upstream of or within blood vessel remodeling [PMID 42168212]

Gene products: ldlra

Model: Blood vessel remodeling post injury enabled by ldlra Drer